Reaction: D-glutamine + D-GLUTAMYL-PEPTIDE = NH4(+) + 5-Glutamyl-D-glutamyl-peptide
Not balanced or not checked.
Compounds:
- D-glutamine (MNXM1819; chebi:58000), C5H10N2O3, charge 0, SMILES NC(=O)CC[C@@H]([NH3+])C(=O)[O-]
- D-GLUTAMYL-PEPTIDE (MNXM738968; seedM:cpd26816), C5H9N2O3*, charge 0, SMILES [*]NC(=O)CC[C@@H]([NH3+])C(=O)[O-]
- NH4(+) (MNXM729302; chebi:28938), H4N, charge 1, SMILES [H][N+]([H])([H])[H]
- 5-Glutamyl-D-glutamyl-peptide (MNXM92019; seedM:cpd12429)

The same reaction in each source database:
- ModelSEED: D-Glutamine + D-GLUTAMYL-PEPTIDE = NH3 + 5-GLUTAMYL-D-GLUTAMYL-PEPTIDE

Names: glutamine:D-glutamyl-peptide 5-glutamyltransferase; 2.3.2.1-RXN.c; D-gamma-glutamyl transpeptidase; D-glutamyl transpeptidase; D-glutamyltransferase
EC numbers: 2.3.2.1 (D-glutamyltransferase)
Source identifiers: ModelSEED rxn17488
MetaNetX MNXR174053
